Mechanisms of GLP-1RAs regarding the pulmonary inflammation as well as the respiration for airway
GLP-1RAs: antidiabetic drug crossover—new hope for chronic inflammatory airway diseases. Yinan Chen, et al. Respir Res. 2026 Feb 16;27(NA). PMC13014972, F1

Potential mechanisms of GLP-1RAs regarding the pulmonary inflammation as well as the respiration for airway. GLP-1RAs regulate multiple molecular networks, including surfactant proteins (SFTPa1, SFTb, SFTPc), oxidative stress markers (ADMA, HDAC6, α-syn), matrix remodeling factors (MMP-9), and key signaling pathways (MAPK, STAT, ERK/JNK/p38). These actions converge on downstream effectors such as inflammatory mediators and interferon-induced GTPase, collectively contributing to the therapeutic effects in inflammatory airway diseases. Orange arrow: positive regulation, Black arrow: upregulation of inflammatory and cytokine/protein expression. Created with biorender.com

Candidate Homo sapiens genes, from OCR of the figure and alias matching: SFTPA1, SFTPC, HDAC6, ARG1, MRC1
